EC 4.1.1.11: aspartate 1-decarboxylase (BRENDA) (part 4 of 4)
Reaction: L-aspartate = beta-Alanine + CO2

Dai, F.; Qiao, L.; Cao, C.; Liu, X.; Tong, X.; He, S.; Hu, H.; Zhang, L.; Wu, S.; Tan, D.; Xiang, Z.; Lu, C. Aspartate decarboxylase is required for a normal pupa pigmentation pattern in the silkworm, Bombyx mori (2015), Sci. Rep., 5, 10885 .
Organisms: Bombyx mori
Protein: H9JRC8 (three wild-type strains, Dazao (+ bp/+ bp), C108 (+ bp/+ bp), and N4 (+ bp/+ bp))
Natural substrates and products: L-aspartate -> beta-alanine + CO2
Cofactors: pyridoxal 5'-phosphate
Function: malfunction (a mutation in the aspartate decarboxylase gene (BmADC) causes melanized pupae with melanization specifically only at the pupal stage, the bp mutant phenotype. In the bp mutant, a SINE-like transposon insertion causes a sharp reduction in BmADC transcript levels in bp mutants, leading to deficiency of beta-alanine and N-beta-alanyl dopamine (NBAD), but accumulation of dopamine. Enzyme knockout also leads to the melanic pupae. The color pattern is reverted to that of the wild-type silkworms following injection of beta-alanine into bp mutants. Larvaeal bp phenotype, overview. Absence of beta-alanine and excessive accumulation of dopamine in the bp mutant); metabolism (the enzyme is involved in the melanin metabolism pathway and in the melanin metabolism from dopamine to N-beta-alanyl dopamine (NBAD)); physiological function (enzyme BmADC plays a crucial role in melanin metabolism and in the pigmentation pattern of the silkworm pupal stage)
Source tissue: larva; temporal expression pattern of BmADC from the wandering to moth stages; pupa
Variants: construction of a bp mutant strain 16-100 (bp/bp). In the bp mutant, a SINE-like transposon with a length of 493 bp is detected about 2.2 kb upstream of the transcriptional start site of the BmADC gene. This insertion causes a sharp reduction in BmADC transcript levels in bp mutants, leading to deficiency of beta-alanine and N-beta-alanyl dopamine (NBAD), but accumulation of dopamine. The mutant is specifically melanized only at the pupal stage. Following injection of beta-alanine into bp mutants, the color pattern is reverted to that of the wild-type silkworms. Additionally, melanic pupae resulting from knockdown of BmADC in the wild-type strain are obtained by RNAi of BmADC
Cloning: genetic mapping, sequence comparisons and phylogenetic analysis, quantitative RT-PCR enzyme expression analysis
Names used: aspartate decarboxylase; BmADC